# toluene methyl-monooxygenase
KEGG ortholog K15757
Symbol: xylM
EC: 1.14.15.26

Reactions catalysed
  Benzyl alcohol + 2 Oxidized ferredoxin + H2O <=> Toluene + Oxygen + 2 Reduced ferredoxin + 2 H+ (R02550)
  p-Xylene + Oxygen + 2 Reduced ferredoxin + 2 H+ <=> 4-Methylbenzyl alcohol + 2 Oxidized ferredoxin + H2O (R05288)
  o-Xylene + Oxygen + 2 Reduced ferredoxin + 2 H+ <=> 2-Methylbenzyl alcohol + 2 Oxidized ferredoxin + H2O (R05442)
  m-Xylene + Oxygen + 2 Reduced ferredoxin + 2 H+ <=> 3-Methylbenzyl alcohol + 2 Oxidized ferredoxin + H2O (R05443)

Pathways
  Xylene degradation (map00622)
  Toluene degradation (map00623)
  Metabolic pathways (map01100)
  Microbial metabolism in diverse environments (map01120)
  Degradation of aromatic compounds (map01220)

Modules
  Xylene degradation, xylene => methylbenzoate (M00537)

Functional classification
  Enzymes > 1. Oxidoreductases > 1.14  Acting on paired donors, with incorporation or reduction of molecular oxygen > 1.14.15  With reduced iron-sulfur protein as one donor, and incorporation of one atom of oxygen into the other donor > 1.14.15.26  toluene methyl-monooxygenase

Cross-references
  GO: 0018639

References
  Suzuki M et al. Primary structure of xylene monooxygenase: similarities to and differences from the alkane hydroxylation system. J Bacteriol 173:1690-5 (1991) PMID:1999388
